Kinetic measurements of one enzymatic reaction (part 1 of 2)
Aquaspirillum arcticum: malate dehydrogenase (EC 1.1.1.37).
  - reverse direction; rate law Michaelis-Menten; recombinant; pH 7.5, 4 °C; concentration(NADH) 5e-06 to 0.0002 M, kcat 152 ± 22 s^-1, concentration(Oxaloacetate) 0.0005 M, kcat/Km(NADH) 1.1e+07 M^-1 s^-1, Km(NADH) 1.6e-05 ± 4e-06 M
  - reverse direction; rate law Michaelis-Menten; recombinant; pH 7.5, 10 °C; kcat 277 ± 18 s^-1, concentration(Oxaloacetate) 0.0005 M, concentration(NADH) 5e-06 to 0.0002 M, kcat/Km(NADH) 1.2e+07 M^-1 s^-1, Km(NADH) 2.3e-05 ± 4e-06 M
Aquaspirillum arcticum: malate dehydrogenase (EC 1.1.1.37), mdh (Q9ZF99). Source: Structural basis for cold adaptation. Sequence, biochemical properties, and crystal structure of malate dehydrogenase from a psychrophile Aquaspirillium arcticum (PMID 10206992).
  - reverse direction; rate law Michaelis-Menten; recombinant; pH 7.5, 37 °C; concentration(NADH) 5e-06 to 0.0002 M, kcat 1111 ± 150 s^-1, concentration(Oxaloacetate) 0.0005 M, kcat/Km(NADH) 2.5e+07 M^-1 s^-1, Km(NADH) 4.5e-05 ± 1e-05 M
Bos taurus: malate dehydrogenase (EC 1.1.1.37), MDH2 (Q32LG3). Source: Kinetic studies on the mechanism of the malate dehydrogenase reaction (PMID 4296842).
  - forward direction; tissue heart; rate law Sequential ordered Bi Bi; pH 8, 25 °C; Km(NAD+) 5.99e-05 ± 1.01e-05 M, Km(Oxaloacetate) 7.95e-05 ± 3.86e-05 M, Km(L-Malate) 0.000386 ± 7.3e-05 M, Km(NADH) 0.00026 ± 0.000116 M, Ki(L-Malate) 0.00036 ± 4e-05 M, Vmax 0.1415 ± 0.05667 mol s^-1 g^-1, Vmax 0.002267 ± 0.0001 mol s^-1 g^-1, Ki(NADH) 1.36e-05 ± 4.3e-06 M, concentration(L-Malate) 0.00017 to 0.002 M, concentration(NAD+) 0.0001 to 0.001 M, Ki(Oxaloacetate) 5.5e-06 ± 7e-07 M, Ki(NAD+) 0.000359 ± 8.5e-05 M, concentration(Oxaloacetate) 0.0001 to 0.001 M, concentration(NADH) 0.00013 to 0.001 M
  - forward direction; tissue heart; pH 8, 25 °C; Ki(NAD+) 0.000359 ± 8.5e-05 M, concentration(L-Malate) 0.00033 to 0.004 M, concentration(unknown compound) 1.87e-05 mg/ml, Km(L-Malate) 0.000386 ± 7.3e-05 M, Km(NAD+) 5.99e-05 ± 1.01e-05 M, concentration(NAD+) 0.0001 to 0.001 M
  - reverse direction; tissue heart; pH 8, 25 °C; Km(NADH) 0.00026 ± 0.000116 M, Ki(NADH) 1.36e-05 ± 4.3e-06 M, concentration(unknown compound) 1.87e-05 mg/ml, concentration(NADH) 6.7e-06 to 5e-05 M, concentration(Oxaloacetate) 0.0001 to 0.001 M, Km(Oxaloacetate) 7.95e-05 ± 3.86e-05 M
  - reverse direction; tissue heart; rate law Product inhibition; pH 8, 25 °C; concentration(NADH) 0.00013 to 0.001 M, Ki(L-Malate) 0.00031 ± 0.00022 M, Ki(L-Malate) 0.0108 ± 0.0021 M, Ki(L-Malate) 0.00312 ± 0.00039 M, concentration(unknown compound) 1.87e-05 mg/ml, concentration(Oxaloacetate) 2e-05 M, concentration(L-Malate) 0 to 0.006 M
  - reverse direction; tissue heart; rate law Product inhibition; pH 8, 25 °C; Ki(L-Malate) 0.00338 ± 0.00058 M, concentration(unknown compound) 1.87e-05 mg/ml, Ki(L-Malate) 0.00056 ± 0.00019 M, concentration(NADH) 2.5e-05 M, concentration(Oxaloacetate) 0.00013 to 0.001 M, Ki(L-Malate) 0.00409 ± 0.00041 M, Ki(L-Malate) 0.00036 ± 4e-05 M, concentration(L-Malate) 0 to 0.002 M
  - reverse direction; tissue heart; rate law Product inhibition; pH 8, 25 °C; concentration(unknown compound) 1.87e-05 mg/ml, concentration(NADH) 0.00013 to 0.001 M, Ki(NAD+) 0.0011 ± 0.0001 M, concentration(NAD+) 0 to 0.0016 M, concentration(Oxaloacetate) 2e-05 M
  - reverse direction; tissue heart; rate law Product inhibition; pH 8, 25 °C; concentration(Oxaloacetate) 0.00013 to 0.001 M, Ki(NAD+) 0.00082 ± 0.00026 M, Ki(NAD+) 0.00234 ± 0.00057 M, Ki(NAD+) 0.00158 ± 0.00013 M, Ki(NAD+) 0.0014 ± 0.0001 M, concentration(NAD+) 0 to 0.0016 M, concentration(NADH) 2.5e-05 M, concentration(unknown compound) 1.87e-05 mg/ml
  - forward direction; tissue heart; rate law Product inhibition; pH 8, 25 °C; Ki(NADH) 7.39e-06 ± 1.47e-06 M, concentration(NADH) 0 to 5e-06 M, concentration(NAD+) 0.0002 M, Ki(NADH) 7.3e-06 ± 3.3e-06 M, concentration(L-Malate) 0.00017 to 0.002 M, Ki(NADH) 4.7e-06 ± 1e-06 M, concentration(unknown compound) 9e-06 mg/ml, Ki(NADH) 9.73e-06 ± 1.46e-06 M
  - forward direction; tissue heart; rate law Product inhibition; pH 8, 25 °C; concentration(NADH) 0 to 3.75e-06 M, concentration(unknown compound) 9e-06 mg/ml, concentration(NAD+) 0.0001 to 0.001 M, concentration(L-Malate) 0.002 M, Ki(NADH) 2.2e-06 ± 1e-07 M
  - forward direction; tissue heart; rate law Product inhibition; pH 8, 25 °C; Ki(Oxaloacetate) 5.5e-06 ± 7e-07 M, concentration(Oxaloacetate) 0 to 8e-06 M, concentration(L-Malate) 0.00017 to 0.002 M, Ki(Oxaloacetate) 3.4e-05 ± 1.9e-05 M, concentration(NAD+) 0.00025 M, Ki(Oxaloacetate) 6.84e-06 ± 8.2e-07 M, Ki(Oxaloacetate) 1.76e-06 ± 1.9e-07 M, concentration(unknown compound) 1.87e-05 mg/ml
  - forward direction; tissue heart; rate law Product inhibition; pH 8, 25 °C; Ki(Oxaloacetate) 2.9e-05 ± 1.6e-05 M, Ki(Oxaloacetate) 2.14e-06 ± 2.1e-07 M, concentration(NAD+) 0.0001 to 0.001 M, concentration(L-Malate) 0.001 M, concentration(Oxaloacetate) 0 to 6e-06 M, Ki(Oxaloacetate) 4.97e-06 ± 5.8e-07 M, concentration(unknown compound) 1.87e-05 mg/ml
Comamonas testosteroni: malate dehydrogenase (EC 1.1.1.37).
  - reverse direction; rate law Michaelis-Menten; pH 8.8; Km(Oxaloacetate) 5.7e-05 ± 3e-06 M, concentration(Oxaloacetate) 0 to 0.0005 M, concentration(NADH) 0.00013 M, Vmax 0.045 mol s^-1 g^-1
  - forward direction; rate law Michaelis-Menten; pH 8.8; concentration(L-Malate) 0.0002 to 0.01 M, concentration(NAD+) 0.0034 M, Km(L-Malate) 0.000263 M
  - forward direction; rate law Michaelis-Menten; pH 8.8; concentration(L-Malate) 3e-05 to 0.0001 M, Km(L-Malate) 6.9e-05 M, concentration(NAD+) 0.0034 M
  - reverse direction; rate law Michaelis-Menten; pH 8.8; concentration(NADH) 0 to 0.000125 M, Vmax 0.045 mol s^-1 g^-1, concentration(Oxaloacetate) 0.00047 M, Km(NADH) 3.8e-05 ± 2e-06 M
  - forward direction; rate law Michaelis-Menten; pH 8.8; concentration(L-Malate) 0.01 M, Km(NAD+) 0.000109 ± 4e-06 M, concentration(NAD+) 0 to 0.00025 M
  - reverse direction; rate law Competitive inhibition; pH 8.8; concentration(NADH) 0.00017 M, Ki(D-Malate) 0.02387 ± 0.00228 M, Km(Oxaloacetate) 5.7e-05 ± 3e-06 M
  - reverse direction; rate law Uncompetitive inhibition; pH 8.8; Ki(meso-Tartrate) 0.004 ± 0.0005 M, concentration(NADH) 0.00017 M, Km(Oxaloacetate) 5.7e-05 ± 3e-06 M
  - reverse direction; rate law Competitive inhibition; pH 8.8; Km(Oxaloacetate) 5.7e-05 ± 3e-06 M, concentration(NADH) 0.00017 M, Ki(D-Tartrate) 0.04038 ± 0.00515 M
  - reverse direction; rate law Competitive inhibition; pH 8.8; concentration(NADH) 0.00017 M, Km(Oxaloacetate) 5.7e-05 ± 3e-06 M, Ki(Hydroxymalonate) 0.01315 ± 0.00098 M
  - forward direction; rate law Noncompetitive inhibition; pH 8.8; concentration(NAD+) 0.0034 M, Ki(D-Malate) 0.018 ± 0.0013 M, Ki(D-Malate) 0.026 ± 0.0012 M
  - forward direction; rate law Noncompetitive inhibition; pH 8.8; Ki(meso-Tartrate) 0.03166 ± 0.00239 M, concentration(NAD+) 0.0034 M, Ki(meso-Tartrate) 0.0017 ± 8e-05 M
  - forward direction; rate law Noncompetitive inhibition; pH 8.8; Ki(D-Tartrate) 0.03794 ± 0.00352 M, concentration(NAD+) 0.0034 M, Ki(D-Tartrate) 0.00701 ± 0.0007 M
  - forward direction; rate law Noncompetitive inhibition; pH 8.8; concentration(NAD+) 0.0034 M, Ki(L-Tartrate) 0.05911 ± 0.00425 M, Ki(L-Tartrate) 0.02 ± 0.00207 M
  - forward direction; rate law Noncompetitive inhibition; pH 8.8; concentration(NAD+) 0.0034 M, Ki(Hydroxymalonate) 0.0215 ± 0.00306 M, Ki(Hydroxymalonate) 0.00263 ± 0.00037 M
Corynebacterium glutamicum: malate dehydrogenase (EC 1.1.1.37).
  - reverse direction; pH 6.5, 20 °C; concentration(NADH) 0 to 0.0002 M, kcat/Km(NADH) 2.8e+06 M^-1 s^-1, concentration(Oxaloacetate) 5e-05 M, kcat 200 s^-1, Km(NADH) 7e-05 M
  - reverse direction; pH 6.5, 20 °C; kcat 360 s^-1, concentration(Oxaloacetate) 0 to 0.001 M, concentration(NADH) 0.0002 M, kcat/Km(Oxaloacetate) 1.4e+07 M^-1 s^-1, Km(Oxaloacetate) 2.5e-05 M
  - reverse direction; pH 8, 20 °C; kcat/Km(NADH) 9.5e+06 M^-1 s^-1, concentration(NADH) 0 to 0.0002 M, Km(NADH) 4.1e-05 M, concentration(Oxaloacetate) 0.0001 M, kcat 390 s^-1
  - reverse direction; pH 9.5, 20 °C; Km(NADH) 0.0001 M, kcat 720 s^-1, concentration(Oxaloacetate) 0.001 M, concentration(NADH) 0 to 0.0002 M, kcat/Km(NADH) 7.2e+06 M^-1 s^-1
  - forward direction; pH 10.5, 20 °C; kcat/Km(NAD+) 2.7e+05 M^-1 s^-1, concentration(L-Malate) 0.01 M, concentration(NAD+) 0.002 M, Km(NAD+) 0.0004 M, kcat 110 s^-1
Corynebacterium glutamicum: malate dehydrogenase (EC 1.1.1.37), mdh (Q8NN33). Source: Purification and characterization of malate dehydrogenase from Corynebacterium glutamicum (PMID 16233457).
  - reverse direction; pH 8, 20 °C; kcat 510 s^-1, concentration(NADH) 0.0002 M, kcat/Km(Oxaloacetate) 8.9e+06 M^-1 s^-1, concentration(Oxaloacetate) 0 to 0.001 M, Km(Oxaloacetate) 5.7e-05 M
  - reverse direction; pH 9.5, 20 °C; kcat/Km(Oxaloacetate) 3.6e+06 M^-1 s^-1, Km(Oxaloacetate) 0.0002 M, kcat 720 s^-1, concentration(NADH) 0.0002 M, concentration(Oxaloacetate) 0 to 0.001 M
  - forward direction; pH 10.5, 20 °C; Km(L-Malate) 0.0008 M, concentration(L-Malate) 0 to 0.01 M, concentration(NAD+) 0.002 M, kcat 140 s^-1, kcat/Km(L-Malate) 1.7e+05 M^-1 s^-1
Cryptococcus neoformans: malate dehydrogenase (EC 1.1.1.37).
  - forward direction; rate law Sequential ordered; pH 7.5; concentration(NAD+) 5e-05 to 0.0005 M, concentration(L-Malate) 0.0025 M, Km(NAD+) 0.00011 M, Vmax/Km(NAD+) 8.333 s^-1 g^-1, Vmax 0.0008333 katal g^-1
  - forward direction; rate law Sequential ordered; pH 7.5; concentration(L-Malate) 0.0001 to 0.002 M, concentration(NAD+) 0.00025 M, Vmax 0.001167 katal g^-1, Km(L-Malate) 0.00025 M, Vmax/Km(L-Malate) 5 s^-1 g^-1
  - forward direction; rate law Noncompetitive product inhibition; pH 8.5, 22 °C; concentration(NAD+) 5e-05 to 0.0004 M, concentration(L-Malate) 0.001 M, Ki(NAD+) 2.5e-05 ± 3e-06 M, concentration(Oxaloacetate) 0 to 0.0001 M, Ki(Oxaloacetate) 3.2e-05 ± 3e-06 M
  - forward direction; rate law Noncompetitive product inhibition; pH 8.5, 22 °C; Ki(L-Malate) 2.5e-05 ± 3e-06 M, concentration(NAD+) 0.0001 M, concentration(L-Malate) 0.0002 to 0.001 M, concentration(Oxaloacetate) 0 to 0.0001 M, Ki(Oxaloacetate) 1.8e-05 ± 2e-06 M
  - forward direction; rate law Noncompetitive product inhibition; pH 8.5, 22 °C; concentration(NAD+) 0.0001 M, concentration(L-Malate) 0.0002 to 0.001 M, Ki(NADH) 5e-05 ± 5e-06 M, Ki(L-Malate) 7.6e-05 ± 8e-06 M, concentration(NADH) 0 to 0.0001 M
  - reverse direction; rate law Sequential ordered; pH 7.5; Vmax/Km(NADH) 333.3 s^-1 g^-1, concentration(Oxaloacetate) 0.0001 M, concentration(NADH) 1e-05 to 0.0001 M, Vmax 0.006667 katal g^-1, Km(NADH) 2e-05 M
  - reverse direction; rate law Sequential ordered; pH 7.5; concentration(Oxaloacetate) 1e-05 to 0.0001 M, Km(Oxaloacetate) 4e-05 M, concentration(NADH) 5e-05 M, Vmax/Km(Oxaloacetate) 150 s^-1 g^-1, Vmax 0.005833 katal g^-1
  - forward direction; rate law Sequential ordered; pH 9; Km(NAD+) 0.0001 M, Vmax/Km(NAD+) 50 s^-1 g^-1, concentration(L-Malate) 0.0025 M, concentration(NAD+) 5e-05 to 0.0005 M, Vmax 0.004667 katal g^-1
  - forward direction; rate law Sequential ordered; pH 9; concentration(NAD+) 0.00025 M, Km(L-Malate) 0.00025 M, concentration(L-Malate) 0.0001 to 0.002 M, Vmax 0.005167 katal g^-1, Vmax/Km(L-Malate) 20 s^-1 g^-1
  - forward direction; rate law Sequential ordered; pH 8.5; concentration(NAD+) 5e-05 to 0.0004 M, concentration(L-Malate) 0.0002 to 0.001 M, Km(NAD+) 0.00012 M, Km(L-Malate) 0.00025 M, Vmax 0.01017 katal g^-1
  - reverse direction; rate law Competitive product inhibition; pH 7.5, 22 °C; concentration(NADH) 1e-05 to 0.0001 M, concentration(NAD+) 0 to 0.0004 M, concentration(Oxaloacetate) 5e-05 M, Ki(NAD+) 0.0005 ± 5e-05 M
  - reverse direction; rate law Uncompetitive substrate inhibition; pH 7.5; concentration(Oxaloacetate) 1e-05 to 0.0008 M, Km(Oxaloacetate) 4.2e-05 M, Ki(Oxaloacetate) 0.00048 M, concentration(NADH) 2e-05 to 0.0001 M
  - forward direction; rate law Competitive inhibition; pH 8.5; concentration(L-Malate) 0.0001 to 0.0005 M, concentration(NAD+) 0.0001 M, concentration(Zn2+) 0 to 6e-05 M, Ki(Zn2+) 3e-05 M
  - reverse direction; rate law Competitive inhibition; pH 7.5; concentration(NADH) 0.0001 M, Ki(Zn2+) 7e-05 M, concentration(Zn2+) 0 to 0.00025 M, concentration(Oxaloacetate) 2e-05 to 8e-05 M
Cryptococcus neoformans: malate dehydrogenase (EC 1.1.1.37). Source: Purification and characterization of malate dehydrogenase from Cryptococcus neoformans (PMID 7574696).
  - forward direction; inhibited by Heparin; rate law Competitive inhibition; pH 8.5; Ki(Heparin) 3.5e-07 M, concentration(L-Malate) 0.0025 M, concentration(NAD+) 5e-05 to 0.000525 M, concentration(Heparin) 0 to 6.7e-07 M
Echinococcus granulosus: malate dehydrogenase (EC 1.1.1.37).
  - reverse direction; pH 8; Km(Oxaloacetate) 4e-06 ± 1e-06 M, concentration(NADH) 0.00015 M, concentration(Oxaloacetate) 0 to 0.001 M
  - reverse direction; pH 8; concentration(NADH) 0 to 0.00015 M, Km(NADH) 7e-06 ± 2e-06 M, concentration(Oxaloacetate) 0.0002 M
  - forward direction; pH 7.6; Km(NAD+) 2.7e-05 ± 3e-06 M, concentration(L-Malate) 0.005 M, concentration(NAD+) 0 to 0.005 M
  - reverse direction; recombinant; pH 8; Km(Oxaloacetate) 1.3e-05 ± 2e-06 M, concentration(NADH) 0.00015 M, concentration(Oxaloacetate) 0 to 0.001 M
  - reverse direction; recombinant; pH 8; concentration(Oxaloacetate) 0.0002 M, Km(NADH) 1.9e-05 ± 1e-06 M, concentration(NADH) 0 to 0.00015 M
  - reverse direction; recombinant; pH 8; concentration(NADH) 0.00015 M, Km(Oxaloacetate) 1.8e-05 ± 4e-06 M, concentration(Oxaloacetate) 0 to 0.001 M
  - reverse direction; recombinant; pH 8; Km(NADH) 1.27e-05 ± 3.3e-06 M, concentration(Oxaloacetate) 0.0002 M, concentration(NADH) 0 to 0.00015 M
  - forward direction; recombinant; pH 7.6; concentration(NAD+) 0.005 M, concentration(L-Malate) 0 to 0.02 M, Km(L-Malate) 4.7e-05 ± 1.2e-05 M
  - forward direction; recombinant; pH 7.6; Km(NAD+) 3.3e-05 ± 6e-06 M, concentration(NAD+) 0 to 0.005 M, concentration(L-Malate) 0.005 M
Echinococcus granulosus: malate dehydrogenase (EC 1.1.1.37). Source: Purification, cloning, and expression of the mitochondrial malate dehydrogenase (mMDH) from protoscolices of Echinococcus granulosus (PMID 15383291).
  - forward direction; tissue protoscolex; pH 7.6; concentration(L-Malate) 0 to 0.0002 M, Km(L-Malate) 3.3e-05 ± 1.1e-05 M, concentration(NAD+) 0.005 M
  - forward direction; tissue protoscolex; recombinant; pH 7.6; Km(L-Malate) 5.4e-05 ± 1e-06 M, concentration(L-Malate) 0 to 0.02 M, concentration(NAD+) 0.005 M
  - forward direction; tissue protoscolex; recombinant; pH 7.6; Km(NAD+) 3.6e-05 ± 3e-06 M, concentration(L-Malate) 0.005 M, concentration(NAD+) 0 to 0.005 M
Escherichia coli: malate dehydrogenase (EC 1.1.1.37).
  - reverse direction; rate law Michaelis-Menten; pH 7.5, 4 °C; kcat/Km(NADH) 4e+06 M^-1 s^-1, concentration(Oxaloacetate) 0.0005 M, Km(NADH) 2.3e-05 ± 5e-06 M, concentration(NADH) 5e-06 to 0.0002 M, kcat 93 ± 15 s^-1
  - reverse direction; rate law Michaelis-Menten; pH 7.5, 10 °C; Km(NADH) 2.6e-05 ± 4e-06 M, kcat/Km(NADH) 7e+06 M^-1 s^-1, kcat 171 ± 18 s^-1, concentration(Oxaloacetate) 0.0005 M, concentration(NADH) 5e-06 to 0.0002 M
  - reverse direction; rate law Michaelis-Menten; pH 7.5, 37 °C; concentration(Oxaloacetate) 0.0005 M, concentration(NADH) 5e-06 to 0.0002 M, Km(NADH) 5.6e-05 ± 1.1e-05 M, kcat/Km(NADH) 2e+07 M^-1 s^-1, kcat 1108 ± 290 s^-1
Escherichia coli: malate dehydrogenase (EC 1.1.1.37), mdh (P61889). Source: Variant tricarboxylic acid cycle in Mycobacterium tuberculosis: identification of alpha-ketoglutarate decarboxylase (PMID 16027371).
  - reverse direction
Escherichia coli: malate dehydrogenase (NADP+) (EC 1.1.1.82). Source: Engineering a domain-locking disulfide into a bacterial malate dehydrogenase produces a redox-sensitive enzyme (PMID 7647229).
  - reverse direction; pH 7.5, 25 °C; Km(Oxaloacetate) 4.9e-05 ± 3e-06 M, specific enz. activity 0.0008167 ± 0.0001 katal g^-1, concentration(NADH) 0.0003 M, concentration(Oxaloacetate) 5e-06 to 0.0003 M, kcat 900 s^-1
  - reverse direction; pH 7.5, 25 °C; Km(NADH) 6.1e-05 ± 2e-06 M, specific enz. activity 0.0008167 ± 0.0001 katal g^-1, concentration(Oxaloacetate) 0.0003 M, kcat 900 s^-1, concentration(NADH) 5e-06 to 0.0003 M
  - forward direction; pH 7.5, 25 °C; Km(L-Malate) 0.0026 ± 0.0002 M, kcat 21 s^-1
  - forward direction; pH 7.5, 25 °C; Km(NAD+) 0.00026 ± 3e-05 M, kcat 21 s^-1
  - reverse direction
  - forward direction
Geobacillus stearothermophilus: L-lactate dehydrogenase (EC 1.1.1.27).
  - reverse direction; recombinant; pH 6, 25 °C; concentration(NADH) 0.0002 M, concentration(Oxaloacetate) 0.0001 to 0.04 M, concentration(unknown compound) 6e-08 to 2.6e-06 M, kcat/Km(Oxaloacetate) 4000 M^-1 s^-1, Km(Oxaloacetate) 0.0015 M, kcat 6 s^-1
Helicobacter pylori: malate dehydrogenase (EC 1.1.1.37).
  - forward direction; pH 7.4, 37 °C; Vmax 6.667e-07 ± 3.333e-08 mol s^-1 g^-1, Km(NAD+) 0.000161 ± 2.4e-05 M, Km(L-Malate) 0.000177 ± 1.5e-05 M
  - reverse direction; pH 7.4, 37 °C; Km(NADH) 6.5e-05 ± 5e-06 M, Km(Oxaloacetate) 0.000128 ± 1.6e-05 M, Vmax 1.85e-06 ± 5e-08 mol s^-1 g^-1
Homo sapiens: L-lactate dehydrogenase (EC 1.1.1.27).
  - reverse direction; rate law Michaelis-Menten; pH 7, 30 °C; Km(Oxaloacetate) 0.0025 ± 0.0004 M, concentration(Oxaloacetate) 0.0005 to 0.005 M, Vmax 1.55e-08 ± 1.067e-09 mol/s, concentration(NADH) 0.0001 M
Homo sapiens: malate dehydrogenase (EC 1.1.1.37).
  - reverse direction; rate law Allosteric feedback inhibition; pH 7, 30 °C; Vmax 5.833e-09 ± 1.333e-10 mol/s, Kd(Oxaloacetate) 650 ± 30 M^-1, concentration(Oxaloacetate) 2e-05 ± 0.0005 M, concentration(NADH) 0.0001 M, Km(Oxaloacetate) 1.8e-05 ± 1.5e-06 M
  - reverse direction; rate law Michaelis-Menten; recombinant; pH 7.6, 37 °C; concentration(Oxaloacetate) 0 to 0.02 M, Km(Oxaloacetate) 0.0065 ± 0.0013 M, kcat 0.1767 ± 0.02667 s^-1
  - reverse direction; rate law Michaelis-Menten; recombinant; pH 7.6, 37 °C; Km(NADH) 4e-06 ± 1e-06 M, concentration(NADH) 0 to 5e-05 M, kcat 0.1767 ± 0.02667 s^-1
Homo sapiens: malate dehydrogenase (EC 1.1.1.37). Source: Purification and properties of Human-erythrocyte malic dehydrogenase (PMID 13988699).
  - forward direction; tissue erythrocyte; pH 10; concentration(NAD+) 0.0025 M, concentration(L-Malate) 0 to 0.01 M, Km(L-Malate) 0.00038 ± 2e-05 M
  - forward direction; tissue erythrocyte; pH 7.4; Km(Oxaloacetate) 9.5e-06 ± 6e-05 M, concentration(Oxaloacetate) 0 to 0.0001 M, concentration(NADH) 7e-05 M
  - forward direction; tissue erythrocyte; pH 7.4; Km(NADH) 3.5e-05 ± 3e-06 M, concentration(NADH) 0 to 0.001 M, concentration(Oxaloacetate) 0.00012 M
  - forward direction; tissue erythrocyte; pH 10; Km(NAD+) 9.3e-05 ± 1e-06 M, concentration(L-Malate) 0.005 M, concentration(NAD+) 0 to 0.001 M
Homo sapiens: malate dehydrogenase (EC 1.1.1.37), MDH1 (P40925). Source: Human liver cytosolic malate dehydrogenase: purification, kinetic properties, and role in ethanol metabolism (PMID 6625603).
  - reverse direction; tissue liver; rate law Sequential ordered Bi Bi; recombinant; pH 7.4, 37 °C; Kd(L-Malate) 0.0107 ± 0.0021 M, Kd(NADH) 2.7e-06 to 4.5e-06 M, Kd(Oxaloacetate) 6.8e-05 ± 2.4e-05 M, Vmax 1.867e-07 mol s^-1 g^-1, concentration(L-Malate) 0 to 0.06 M, Km(NAD+) 3.9e-05 to 4.4e-05 M, concentration(NAD+) 0 to 0.002 M, Kd(NAD+) 0.0005 to 0.00059 M, Km(NADH) 1.43e-05 to 1.93e-05 M, Vmax 1.7e-06 mol s^-1 g^-1, Km(L-Malate) 0.00066 to 0.00088 M, Km(Oxaloacetate) 4.4e-05 to 5.8e-05 M, Keq 2.1e-12 to 3.5e-12 M, concentration(Oxaloacetate) 0 to 0.0012 M, concentration(NADH) 0 to 0.0002 M
  - reverse direction; tissue liver; rate law Competitive product inhibition; recombinant; pH 7.4, 37 °C; Ki(NAD+) 0.005 ± 0.0013 M, Km(NADH) 1.43e-05 to 1.93e-05 M, concentration(NAD+) 0 to 0.01 M, concentration(NADH) 0 to 0.0002 M, concentration(Oxaloacetate) 0.0012 M, Vmax 1.7e-06 mol s^-1 g^-1
  - forward direction; tissue liver; rate law Noncompetitive product inhibition; recombinant; pH 7.4, 37 °C; Km(NADH) 1.43e-05 ± 1.5e-06 M, Ki(Oxaloacetate) 3.1e-05 ± 7e-06 M, Km(Oxaloacetate) 5.8e-05 ± 1.2e-05 M, concentration(L-Malate) 0 to 0.06 M, concentration(NAD+) 0.002 M, concentration(Oxaloacetate) 0 to 5e-05 M, Km(L-Malate) 0.00066 ± 0.00023 M, Vmax 1.867e-07 mol s^-1 g^-1, Kd(NADH) 4.5e-06 ± 1.4e-06 M
Methanocaldococcus jannaschii: malate dehydrogenase (EC 1.1.1.37), comC (Q58820). Source: Identification of an Archaeal 2-Hydroxy Acid Dehydrogenase Catalyzing Reactions Involved in Coenzyme Biosynthesis in Methanoarchaea (PMID 10850983).
  - reverse direction; rate law Michaelis-Menten; recombinant; pH 8, 70 °C; Vmax/Km(Oxaloacetate) 5933 s^-1 g^-1, Vmax 0.0007833 ± 3.333e-05 mol s^-1 g^-1, Km(Oxaloacetate) 0.00013 ± 1e-05 M, concentration(Oxaloacetate) 0 to 0.008 M, concentration(NADH) 0.0003 M
  - forward direction; rate law Michaelis-Menten; recombinant; pH 9.5, 70 °C; Km(L-Malate) 2e-05 ± 4e-06 M, concentration(L-Malate) 0 to 0.008 M, Vmax/Km(L-Malate) 8000 s^-1 g^-1, Vmax 0.0001833 ± 9.333e-06 mol s^-1 g^-1, concentration(NAD+) 0.001 M
  - reverse direction; rate law Michaelis-Menten; recombinant; pH 8, 70 °C; concentration(Oxaloacetate) 0.001 M, Km(NADH) 1e-05 ± 1e-06 M, Vmax 0.0004833 ± 8.333e-06 mol s^-1 g^-1
Methanocaldococcus jannaschii: malate dehydrogenase (EC 1.1.1.37), mdh (Q60176). Source: Identification of an Archaeal 2-Hydroxy Acid Dehydrogenase Catalyzing Reactions Involved in Coenzyme Biosynthesis in Methanoarchaea (PMID 10850983).
  - reverse direction; rate law Michaelis-Menten; recombinant; pH 8, 70 °C; concentration(NADH) 0.0003 M, Vmax 0.0004833 ± 3.167e-05 mol s^-1 g^-1, Km(Oxaloacetate) 0.00025 ± 3e-05 M, Vmax/Km(Oxaloacetate) 2000 s^-1 g^-1, concentration(Oxaloacetate) 0 to 0.008 M
  - forward direction; rate law Michaelis-Menten; recombinant; pH 9.5, 70 °C; concentration(NAD+) 0.001 M, concentration(L-Malate) 0 to 0.008 M, Vmax/Km(L-Malate) 66.67 s^-1 g^-1, Km(L-Malate) 0.00015 ± 1e-05 M, Vmax 1e-05 ± 1.667e-07 mol s^-1 g^-1
  - reverse direction; rate law Michaelis-Menten; recombinant; pH 8, 70 °C; Vmax 0.0002167 ± 4.333e-06 mol s^-1 g^-1, concentration(Oxaloacetate) 0.002 M, Km(Oxaloacetate) 1e-05 ± 2e-06 M
Methanospirillum hungatei: malate dehydrogenase (EC 1.1.1.37), Mhun_1155 (Q2FPC3). Source: Kinetic and physical properties of the L-malate-NAD+ oxidoreductase from Methanospirillum hungatii and comparison with the enzyme from other sources (PMID 7305925).
  - forward direction; inhibited by Malate; rate law Mixed inhibition; pH 8; Ki(Malate) 0.0075 M, Km(Oxaloacetate) 2.7e-05 M, concentration(NADH) 0.0002 M, Ki(Malate) 0.016 M
  - forward direction; inhibited by Malate; rate law Mixed inhibition; pH 8; concentration(Oxaloacetate) 0.0002 M, Km(NADH) 8e-05 M, Ki(Malate) 0.03 M, Ki(Malate) 0.006 M
  - forward direction; inhibited by 2-Oxoglutarate; rate law Uncompetitive inhibition; pH 8; concentration(Oxaloacetate) 0.0002 M, Ki(2-Oxoglutarate) 0.0005 M
  - forward direction; inhibited by ADP; rate law Competitive inhibition; pH 8; Ki(ADP) 0.0005 M, concentration(Oxaloacetate) 0.0002 M
  - forward direction; inhibited by 2-Oxoglutarate; rate law Mixed inhibition; pH 8; Ki(2-Oxoglutarate) 0.00018 M, concentration(NADH) 0.0002 M, Km(Oxaloacetate) 2.7e-05 M, Ki(2-Oxoglutarate) 0.00055 M
  - forward direction; inhibited by ADP; rate law Mixed inhibition; pH 8; concentration(NADH) 0.0002 M, Ki(ADP) 0.00125 M, Ki(ADP) 0.007 M, Km(Oxaloacetate) 2.7e-05 M
  - forward direction; rate law Sequential ordered; pH 8; Km(Oxaloacetate) 2.7e-05 M, Km(NADH) 8e-05 M

Reaction: NAD+ + L-Malate <-> NADH + H+ + Oxaloacetate (SABIO-RK)